Reaction: (13Z)-docosenoyl-CoA + diphosphate + AMP = (13Z)-docosenoate + ATP + CoA
Mass and charge balanced.

The same reaction in each source database:
- BiGG: AMP C10H12N5O7P + Diphosphate + Cis-13-docosenoyl-CoA = ATP C10H12N5O13P3 + Coenzyme A + 13Z)-13-docosenoic acid
- BiGG: AMP C10H12N5O7P + Diphosphate + Cis-13-docosenoyl-CoA = Coenzyme A + ATP C10H12N5O13P3 + 13Z)-13-docosenoic acid
- VMH: ATP + Coenzyme A + docosenoic acid (C22:1) => AMP + Diphosphate + cis-13-docosenoyl-CoA

Names: Long-Chain-Fatty-Acid Coenzyme A Ligase

Source identifiers: BiGG HMR_0319, BiGG HMR_2974, VMH HMR_0319, VMH HMR_2974
MetaNetX MNXR158310
